GPCPD1: pathway-derived functional interactions
Reactome functional interaction network. Organism: Homo sapiens.

- GPCPD1 is acted on by [expression control] EP300.